Pathway: mannose metabolism
Organism: Segatella bryantii (Prevotella bryantii)

Class: Carbohydrate metabolism

Member: Glucomannokinase, UniProt P82680, EC 2.7.1.2, 2.7.1.7
  D-glucose + ATP = D-glucose 6-phosphate + ADP + H(+) [RHEA:17825]
  D-mannose + ATP = D-mannose 6-phosphate + ADP + H(+) [RHEA:11028]
  Regulation: Competitively inhibited by 2-deoxy-glucose.
  Function: The enzyme has great affinity for glucose and mannose.
